Organism: Homo sapiens
Type: enzyme
General function: Involved in oxidoreductase activity
Domains: Pyr_redox (PF00070), Pyr_redox_2 (PF07992), Pyr_redox_dim (PF02852)

Associated metabolites
3-Deoxy-D-glycero-D-galacto-2-nonulosonic acid

Gene Ontology
Component: cytoplasm; intracellular part; cell part
Function: thioredoxin-disulfide reductase activity; antioxidant activity; nadp or nadph binding; fad or fadh2 binding; oxidoreductase activity, acting on a sulfur group of donors, nad or nadp as acceptor; oxidoreductase activity, acting on nadh or nadph; oxidoreductase activity; adenyl nucleotide binding; purine nucleoside binding; nucleoside binding; binding; catalytic activity; nucleotide binding
Process: cell redox homeostasis; cellular homeostasis; oxidation reduction; cellular process; metabolic process

Protein: Thioredoxin reductase 2 isoform 1 variant (UniProt Q59ET7, HMDBP03310)